Organism: Bacillus subtilis 168
Source: SubtiWiki

Genes in order:
1. ycgK (BSU_03170): transcriptional regulator (LysR family)
2. cah (BSU_03180): cephalosporin C deacetylase)
3. ycgL (BSU_03190): unknown

Operon: ycgK to ycgL operon
